peroxynitrite (Homo sapiens): relations recorded in HumanCyc
The pairs below are inferred automatically from reactions and complexes. Any citations are for those, not for the pair itself.

peroxynitrite is produced from nitric oxide [PMID 7762673, 8396550, 8908362, 10906340, 11373284, 12446202 and 3 more]; superoxide [PMID 7762673, 8396550, 8908362, 10906340, 11373284, 12446202 and 3 more].